Relations of Homo sapiens NFIX in Comparative Toxicogenomics Database, through Pathway Commons
Gene-to-gene relations here were derived automatically, often by joining two papers through a shared chemical. They need not mean that one gene acts on the other.

NFIX has its expression controlled by TP53 [PMID 19363521].
NFIX is affected by 17beta-estradiol [PMID 31614463, 35192832]; 2,2',5,5'-tetrachlorobiphenyl [PMID 21703328]; 3,3',4,4',5-pentachlorobiphenyl [PMID 21703328]; 4-hydroxynon-2-enal [PMID 12419474]; 5-aza-2'-deoxycytidine [PMID 19363521]; Arsenic [PMID 25304211]; Delta(9)-tetrahydrocannabinol [PMID 29691375]; FR900359 [PMID 37730182]; Manganese [PMID 17175027]; N(alpha)-methyl-L-tryptophan [PMID 31054353]; PCB138 [PMID 21703328]; Resveratrol [PMID 12002526]; aflatoxin B1 [PMID 27153756, 30157460]; all-trans-retinoic acid [PMID 33167477]; amosite asbestos [PMID 29626692]; atrazine [PMID 22378314]; benzo[a]pyrene [PMID 27901495]; benzo[e]pyrene [PMID 30157460]; bisphenol A [PMID 31601247]; bosentan [PMID 29761207]; cadmium atom [PMID 35301059]; cadmium dichloride [PMID 12634122]; caffeine [PMID 35688186]; cisplatin [PMID 27392435, 27594783]; copper(II) chloride [PMID 17211630].
NFIX is affected by crocidolite asbestos [PMID 29626692]; cyclosporin A [PMID 25562108]; dichromium trioxide [PMID 12634122]; dicrotophos [PMID 28302478]; doxorubicin [PMID 29803840]; formaldehyde [PMID 27905399]; fulvestrant [PMID 31601247]; hydrogen peroxide [PMID 12419474]; lead diacetate [PMID 12634122]; lead(0) [PMID 28903495]; manganese(II) chloride [PMID 17175027]; methapyrilene [PMID 30157460]; methotrexate [PMID 24449571]; nickel atom [PMID 12540486, 24768652, 25583101]; niclosamide [PMID 36318118]; silicon dioxide [PMID 23806026]; sodium arsenite [PMID 12634122, 29301061, 34032870]; sunitinib [PMID 31533062]; tamoxifen [PMID 15849065]; tert-butyl hydroperoxide [PMID 12419474]; triclosan [PMID 30510588]; valproic acid [PMID 29154799].